Pathway figure: Hippo signaling pathway and its network
Paper: Role of Hippo pathway dysregulation from gastrointestinal premalignant lesions to cancer. Giulia Schiavoni, et al. J Transl Med. 2024;22(NA). PMC10903154, F1
Text mining of the figure suggests these Homo sapiens genes: NF2, SAV1, MST1, MOB1A, MOB1B, LATS2, LATS1, AREG, RUNX2, MYC

Caption: Hippo signaling pathway and its network. When upstream signals activate the Hippo pathway (Hippo ON), the phosphorylation cascade is enabled that ultimately induces YAP/TAZ proteasomal degradation (leftside). In Hippo OFF conformation, promoted by mechanical signaling and hormones, YAP/TAZ can translocate to the nucleus. Here, by interacting with TEAD transcription factors and cofactors, YAP/TAZ activate the transcription of target genes. ABCP: apico-basal cell polarity protein; AMOT: angiomotin; AMPK: AMP-activated protein kinase; AREG: amphiregulin; CTGF: connective tissue growth factor; CRB: crumbs; CYR61: Cysteine-rich angiogenic inducer 61; KIBRA: kidney and brain expressed protein; NF2: neurofibromin 2; RUNX2: Runt-related transcription factor 2; SCD1: Stearoyl-CoA-desaturase-1; SMAD: small mother against decapentaplegic; TAO: thousand-and-one amino acid
